Regulon: NrdR regulon
Species: Roseovarius sp. 217
Database: RegPrecise 3
Biological process: Deoxyribonucleotide biosynthesis
Effector: Deoxyribonucleotides
Regulator family: NrdR
Regulator locus tag: ROS217_15515
Regulog: NrdR - Rhodobacterales
Regulator type: Transcription factor
Regulation mode: repressor
Size: 1 genes in 1 operons
Method: comparative genomics reconstruction; positions are relative to the first gene's start codon

Regulated operons:
Operon nrdJ
  Site: CCACAACATATAGTGG at -185 (score 5.4)
  nrdJ (ROS217_22582): Ribonucleotide reductase of class II (coenzyme B12-dependent) (EC 1.17.4.1)
